Type: protein
Organism: Homo sapiens

Curated causal relations that act on it:
Ub:E2 (complex: E2 conjugating enzyme, Ubiquitin) up-regulates the activity of [this protein] by ubiquitination.
  Evidence (PMID 34199813; Homo sapiens): The ubiquitination process is mediated sequentially by three classes of enzymes consisting of a Ub-activating enzyme E1, a Ub-conjugating enzyme E2, and a Ub ligase E3. Ub is first activated by E1 in an adenosine 5′-triphosphate (ATP)-dependent manner t

Regulated entity: RNF112
Identifier: Q9ULX5
Protein name: RING finger protein 112